UHRF2 (ubiquitin-like with PHD and ring finger domains 2)
Signalling relations curated in SPIKE. Organism: Homo sapiens.

Interacts with: SMAD4 (Y2H) [PMID 15231748]; CDK2 (Y2H) [PMID 17145710]; UBE2D2 (Y2H) [PMID 19690564]; UBE2D3 (Y2H) [PMID 19690564]; UBE2D4 (Y2H) [PMID 19690564]